Organism: Homo sapiens

Regulation collected from pathway and interaction resources:
1. AR (Androgen receptor) regulates transcription of [this gene product] [HTRIdb; PMID 20610535]
2. TP53 (Cellular tumor antigen p53) induces transcription of [this gene product] [ExTRI, NTNU.Curated; PMID 15389287]
3. Binding partners, no direction known: MYOG [HuRI, IntAct; PMID 25416956, 31515488, 32296183]; SNAPIN [HuRI, IntAct; PMID 32296183]; WASHC3 [HuRI, IntAct; PMID 32296183]

Intercellular roles and location: intracellular, transmembrane

Target: IKBIP
Identifier: Q70UQ0
Protein name: Inhibitor of nuclear factor kappa-B kinase-interacting protein